Interleukin receptor SHC signaling

Organism: Homo sapiens
Source: Reactome R-HSA-912526

Phosphorylation of Shc at three tyrosine residues, 239, 240 (Gotoh et al. 1996) and 317 (Salcini et al. 1994) involves unidentified tyrosine kinases presumed to be part of the activated receptor complex. These phosphorylated tyrosines subsequently bind SH2 signaling proteins such as Grb2, Gab2 and SHIP that are involved in the regulation of different signaling pathways. Grb2 can associate with the guanosine diphosphate-guanosine triphosphate exchange factor Sos1, leading to Ras activation and regulation of cell proliferation. Downstream signals are mediated via the Raf-MEK-Erk pathway.Grb2 can also associate through Gab2 with PI3K and with SHIP.
Figure reproduced from Gu, H. et al. 2000. Mol. Cell. Biol. 20(19):7109-7120
Copyright American Society for Microbiology. All Rights Reserved.
Evidence (PubMed): 8084588, 8294403, 8947042, 10982827

Parent pathway: Interleukin-2 family signaling; Interleukin-3, Interleukin-5 and GM-CSF signaling

Steps, following the curated links (steps without a link are placed after those that make their inputs):

(1) Phosphorylated SHC1 recruits GRB2:GAB2
4 GRB2:GAB2 [cytosol] + Interleukin receptor complexes with activated SHC1 [plasma membrane] → Interleukin receptor compexes with activated Shc:GRB2:GAB2 [plasma membrane]
Phosphorylated Shc recruits Grb2 and Gab2, probably by binding to Grb2 in the Grb2:Gab2 complex. Gab2 associates with Grb2, Shc, Shp2 and the p85 subunit of PI3K (Gu et al. 1998). The association of Grb2 with Gab2 has been suggested to be constitutive (Gu et al. 2000, Kong et al. 2003, Harkiolaki et al. 2009), so Gab2 may be recruited to Shc1 with Grb2. Alternatively, Gab2 has been suggested to associate constitutively with Shc (Kong et al 2003). In either case, the result is a complex of Shc:Grb2:Gab2. Gab2 binding to p85 (Gu et al. 1998) links Shc1 to PI3K activity and subsequent activation of kinases such as Akt (Gu et al. 2000).
Where:
  GRB2:GAB2 = complex of GRB2-1, GAB2
  Interleukin receptor complexes with activated SHC1 = any of IL2:IL2R trimer p-(Y338,392,510)-beta subunit:p-JAK1:JAK3:p-SHC, High affinity binding complex dimers of cytokine receptors using Bc, inactive JAK2, p-(Y593,628)-Bc:p(427,349,350)-SHC1
  IL2:IL2R trimer p-(Y338,392,510)-beta subunit:p-JAK1:JAK3:p-SHC = complex of IL2:IL2R trimer p-(Y338,392,510) beta subunit:p-JAK1:JAK3, p-Y-SHC1
  IL2:IL2R trimer p-(Y338,392,510) beta subunit:p-JAK1:JAK3 = complex of IL2RG:JAK3, p-JAK1 {O4'-phospho-L-tyrosine}, p-Y364,Y418,Y536-IL2RB, IL2, IL2RA
  IL2RG:JAK3 = complex of JAK3, IL2RG
  p-Y364,Y418,Y536-IL2RB: with O4'-phospho-L-tyrosine at 364, O4'-phospho-L-tyrosine at 418, O4'-phospho-L-tyrosine at 536
  p-Y-SHC1: with O4'-phospho-L-tyrosine
  High affinity binding complex dimers of cytokine receptors using Bc, inactive JAK2, p-(Y593,628)-Bc:p(427,349,350)-SHC1 = any of IL3:IL3R active complex, inactive JAK2, phosphorylated Bc:p(Y427,349,350)-SHC1, High affinity GM-CSF receptor complex dimer, inactive JAK2, phosphorylated Bc:p(Y427,349,350)-SHC1, High affinity IL-5 receptor complex dimer, inactive JAK2, phosphorylated Bc:p(Y427,349,350)-SHC1
  IL3:IL3R active complex, inactive JAK2, phosphorylated Bc:p(Y427,349,350)-SHC1 = complex of p-Y349,Y350,Y427-SHC1, IL3:IL3R active complex, JAK2:p-Y593,Y629-IL3RB
  p-Y349,Y350,Y427-SHC1: with O4'-phospho-L-tyrosine at 427, O4'-phospho-L-tyrosine at 349, O4'-phospho-L-tyrosine at 350
  IL3:IL3R active complex, JAK2:p-Y593,Y629-IL3RB = complex of 2 IL3:IL3RA:p-Y593,Y628-IL3RB:JAK2
  IL3:IL3RA:p-Y593,Y628-IL3RB:JAK2 = complex of pY593,Y628-IL3RB:JAK2, IL3:IL3RA
  pY593,Y628-IL3RB:JAK2 = complex of p-Y593,Y628-CSF2RB, JAK2
  p-Y593,Y628-CSF2RB: with O4'-phospho-L-tyrosine at 593, O4'-phospho-L-tyrosine at 628
  IL3:IL3RA = complex of IL3, IL3RA
  High affinity GM-CSF receptor complex dimer, inactive JAK2, phosphorylated Bc:p(Y427,349,350)-SHC1 = complex of p-Y349,Y350,Y427-SHC1, High affinity GM-CSF receptor complex dimer, inactive JAK2, p(Y593, 628)- Bc
  High affinity GM-CSF receptor complex dimer, inactive JAK2, p(Y593, 628)- Bc = complex of 2 GM-CSF:GM-CSF receptor alpha subunit:p(Y593, 628)-Bc:JAK2
  GM-CSF:GM-CSF receptor alpha subunit:p(Y593, 628)-Bc:JAK2 = complex of pY593,Y628-IL3RB:JAK2, GM-CSF:GM-CSF receptor alpha subunit
  GM-CSF:GM-CSF receptor alpha subunit = complex of CSF2, CSF2RA
  High affinity IL-5 receptor complex dimer, inactive JAK2, phosphorylated Bc:p(Y427,349,350)-SHC1 = complex of p-Y349,Y350,Y427-SHC1, High affinity IL-5 receptor complex dimer, inactive JAK2, p(Y593, 628)-Bc
  High affinity IL-5 receptor complex dimer, inactive JAK2, p(Y593, 628)-Bc = complex of 2 IL5 homodimer:IL5RA:p(Y593, 628)-Bc:JAK2
  IL5 homodimer:IL5RA:p(Y593, 628)-Bc:JAK2 = complex of IL5 homodimer:IL5RA, pY593,Y628-IL3RB:JAK2
  IL5 homodimer:IL5RA = complex of IL5 homodimer, IL5RA
  IL5 homodimer = complex of 2 IL5
  Interleukin receptor compexes with activated Shc:GRB2:GAB2 = any of IL2:IL2R trimer p(Y338,392,510) beta subunit:p-SHC:GRB2:GAB2, High affinity binding complex dimers of cytokine receptors using Bc, inactive JAK2, p(Y593,628)- Bc:p(427,349,350)-SHC1:GRB2:GAB2
  IL2:IL2R trimer p(Y338,392,510) beta subunit:p-SHC:GRB2:GAB2 = complex of IL2:IL2R trimer p-(Y338,392,510)-beta subunit:p-JAK1:JAK3:p-SHC, GRB2:GAB2
  High affinity binding complex dimers of cytokine receptors using Bc, inactive JAK2, p(Y593,628)- Bc:p(427,349,350)-SHC1:GRB2:GAB2 = any of IL3:IL3R active complex, phosphorylated Bc:p(Y427,349,350)-SHC1:GRB2:GAB2, High affinity GM-CSF receptor complex dimer, inactive JAK2, phosphorylated Bc:p(Y427,349,350)-SHC1:GRB2:GAB2, High affinity IL-5 receptor complex dimer, inactive JAK2, phosphorylated Bc:p(Y427,349,350)-SHC1:GRB2:GAB2
  IL3:IL3R active complex, phosphorylated Bc:p(Y427,349,350)-SHC1:GRB2:GAB2 = complex of GRB2:GAB2, IL3:IL3R active complex, phosphorylated Bc:p(Y427,349,350)-SHC1
  IL3:IL3R active complex, phosphorylated Bc:p(Y427,349,350)-SHC1 = complex of p-Y349,Y350,Y427-SHC1, IL3:IL3R active complex, phosphorylated Bc
  IL3:IL3R active complex, phosphorylated Bc = any of IL3:IL3R active complex, activated JAK2, phosphorylated Bc, IL3:IL3R active complex, JAK2:p-Y593,Y629-IL3RB
  IL3:IL3R active complex, activated JAK2, phosphorylated Bc = complex of 2 IL3RA:IL3:p(Y593)-IL3RB:Activated JAK2
  IL3RA:IL3:p(Y593)-IL3RB:Activated JAK2 = complex of p(Y593)-IL3RB:Activated JAK2, IL3:IL3RA
  p(Y593)-IL3RB:Activated JAK2 = complex of p-Y593,Y628-CSF2RB, p-Y1007-JAK2
  p-Y1007-JAK2: with O4'-phospho-L-tyrosine at 1007
  High affinity GM-CSF receptor complex dimer, inactive JAK2, phosphorylated Bc:p(Y427,349,350)-SHC1:GRB2:GAB2 = complex of High affinity GM-CSF receptor complex dimer, inactive JAK2, phosphorylated Bc:p(Y427,349,350)-SHC1, GRB2:GAB2
  High affinity IL-5 receptor complex dimer, inactive JAK2, phosphorylated Bc:p(Y427,349,350)-SHC1:GRB2:GAB2 = complex of GRB2:GAB2, High affinity IL-5 receptor complex dimer, inactive JAK2, phosphorylated Bc:p(Y427,349,350)-SHC1
Evidence (PubMed): 8084588, 19523899, 12464621, 10982827, 9885561
Follows, from another pathway: SHC1 bound to IL2 receptor is phosphorylated (in Interleukin-2 signaling); SHC1 bound to the common beta chain becomes tyrosine phosphorylated (in Interleukin-3, Interleukin-5 and GM-CSF signaling); CBL binds to GRB2 (in EGFR downregulation)
Leads to: step 2

(2) SHC1 mediates cytokine-induced phosphorylation of GAB2
Interleukin receptor compexes with activated Shc:GRB2:GAB2 [plasma membrane] + 4 ATP [cytosol] → 4 ADP [cytosol] + Interleukin receptor complexes with activated Shc:GRB2:p-GAB2 [plasma membrane]
Binding of Gab2 to tyrosine phosphorylated Shc promotes the phosphorylation of Gab2 by an unknown kinase. Gab2 becomes tyrosine phosphorylated in response to IL-2 (Brockdorff et al. 2001) and IL-3 (Gu et al. 1998). Chimeric receptors were used to demonstrate that Shc is sufficient for Gab2 tyrosine phosphorylation. In response to IL-3, Grb2 was also required, reflecting that Gab2 is recruited to the activated cytokine receptor complex as a complex of Gab2:Grb2 (Gu et al. 2000).
Where:
  Interleukin receptor complexes with activated Shc:GRB2:p-GAB2 = any of IL2:IL2R trimer p(Y338,392,510) beta subunit:p-SHC:GRB2:p(Y)-GAB2, High affinity binding complex dimers of cytokine receptors using Bc, inactive JAK2, p(Y593,628)- Bc:p(427,349,350)-SHC1:GRB2:p(Y)-GAB2
  IL2:IL2R trimer p(Y338,392,510) beta subunit:p-SHC:GRB2:p(Y)-GAB2 = complex of GRB2:p-Y-GAB2, IL2:IL2R trimer p-(Y338,392,510)-beta subunit:p-JAK1:JAK3:p-SHC
  GRB2:p-Y-GAB2 = complex of GRB2-1, p-Y-GAB2
  p-Y-GAB2: with O4'-phospho-L-tyrosine
  High affinity binding complex dimers of cytokine receptors using Bc, inactive JAK2, p(Y593,628)- Bc:p(427,349,350)-SHC1:GRB2:p(Y)-GAB2 = any of IL3:IL3R active complex, phosphorylated Bc:p(Y427,349,350)-SHC1:GRB2:p(Y)-GAB2, High affinity GM-CSF receptor complex dimer, inactive JAK2, phosphorylated Bc:p(Y427,349,350)-SHC1:GRB2:p(Y)-GAB2, High affinity IL-5 receptor complex dimer, inactive JAK2, phosphorylated Bc:p(Y427,349,350)-SHC1:GRB2:p(Y)-GAB2
  IL3:IL3R active complex, phosphorylated Bc:p(Y427,349,350)-SHC1:GRB2:p(Y)-GAB2 = complex of GRB2:p-Y-GAB2, IL3:IL3R active complex, phosphorylated Bc:p(Y427,349,350)-SHC1
  High affinity GM-CSF receptor complex dimer, inactive JAK2, phosphorylated Bc:p(Y427,349,350)-SHC1:GRB2:p(Y)-GAB2 = complex of GRB2:p-Y-GAB2, High affinity GM-CSF receptor complex dimer, inactive JAK2, phosphorylated Bc:p(Y427,349,350)-SHC1
  High affinity IL-5 receptor complex dimer, inactive JAK2, phosphorylated Bc:p(Y427,349,350)-SHC1:GRB2:p(Y)-GAB2 = complex of GRB2:p-Y-GAB2, High affinity IL-5 receptor complex dimer, inactive JAK2, phosphorylated Bc:p(Y427,349,350)-SHC1
Evidence (PubMed): 11340297, 10982827, 9885561
Leads to: step 3

(3) Gab2 binds the p85 subunit of Class 1A PI3 kinases
Interleukin receptor complexes with activated Shc:GRB2:p-GAB2 [plasma membrane] + 4 p85-containing Class 1A PI3Ks [cytosol] → Interleukin receptor complexes with activated Shc:GRB2:p-GAB2:p85-containing Class 1 PI3Ks [plasma membrane]
Shc promotes Gab2 tyrosine phosphorylation via Grb2 (Gu et al. 2000). This promotes binding of Gab2 to p85alpha, a component of Class 1A PI3Ks (Gu et al. 1998). JAK1 may also be involved in PI3K recruitment (Migone et al. 1998). Binding of p85 activates PI3K kinase activity, with consequent effects on many processes including Akt activation. This is one of two mechanisms described for the recruitment of PI3K to the IL-3/IL-5/GM-CSF receptors, the other is mediated by Serine-585 phosphorylation of the common beta chain.
Where:
  p85-containing Class 1A PI3Ks = any of PI3K alpha, PI3K beta, PI3K delta
  PI3K alpha = complex of PIK3CA, PI3K-regulatory subunits
  PI3K-regulatory subunits = any of PIK3R1, PIK3R2, PIK3R3
  PI3K beta = complex of PI3K-regulatory subunits, PIK3CB
  PI3K delta = complex of PI3K-regulatory subunits, PIK3CD
  Interleukin receptor complexes with activated Shc:GRB2:p-GAB2:p85-containing Class 1 PI3Ks = any of IL2:IL2R trimer p(Y338) beta subunit:p-SHC:GRB2:GAB2:p85-containing Class 1A PI3Ks, High affinity binding complex dimers of cytokine receptors using Bc, inactive JAK2, p(Y593,628)- Bc:p(427,349,350)-SHC1:GRB2:p(Y)-GAB2:p85-containing Class 1A PI3Ks
  IL2:IL2R trimer p(Y338) beta subunit:p-SHC:GRB2:GAB2:p85-containing Class 1A PI3Ks = complex of IL2:IL2R trimer p(Y338,392,510) beta subunit:p-SHC:GRB2:p(Y)-GAB2, p85-containing Class 1A PI3Ks
  High affinity binding complex dimers of cytokine receptors using Bc, inactive JAK2, p(Y593,628)- Bc:p(427,349,350)-SHC1:GRB2:p(Y)-GAB2:p85-containing Class 1A PI3Ks = any of IL3:IL3R active complex, phosphorylated Bc:p(Y427,349,350)-SHC1:GRB2:p(Y)-GAB2:p85-containing Class 1A PI3Ks, High affinity GM-CSF receptor complex dimer, inactive JAK2, phosphorylated Bc:p(Y427,349,350)-SHC1:GRB2:p(Y)-GAB2:p85-containing Class 1A PI3Ks, High affinity IL-5 receptor complex dimer, inactive JAK2, phosphorylated Bc:p(Y427,349,350)-SHC1:GRB2:p(Y)-GAB2:p85-containing Class 1A PI3Ks
  IL3:IL3R active complex, phosphorylated Bc:p(Y427,349,350)-SHC1:GRB2:p(Y)-GAB2:p85-containing Class 1A PI3Ks = complex of IL3:IL3R active complex, phosphorylated Bc:p(Y427,349,350)-SHC1:GRB2:p(Y)-GAB2, p85-containing Class 1A PI3Ks
  High affinity GM-CSF receptor complex dimer, inactive JAK2, phosphorylated Bc:p(Y427,349,350)-SHC1:GRB2:p(Y)-GAB2:p85-containing Class 1A PI3Ks = complex of High affinity GM-CSF receptor complex dimer, inactive JAK2, phosphorylated Bc:p(Y427,349,350)-SHC1:GRB2:p(Y)-GAB2, p85-containing Class 1A PI3Ks
  High affinity IL-5 receptor complex dimer, inactive JAK2, phosphorylated Bc:p(Y427,349,350)-SHC1:GRB2:p(Y)-GAB2:p85-containing Class 1A PI3Ks = complex of High affinity IL-5 receptor complex dimer, inactive JAK2, phosphorylated Bc:p(Y427,349,350)-SHC1:GRB2:p(Y)-GAB2, p85-containing Class 1A PI3Ks
Evidence (PubMed): 10455108, 9774657, 9885561, 10982827

(4) Phosphorylated SHC1 recruits SHIP
4 SHIP1,2 [cytosol] + Interleukin receptor complexes with activated SHC1 [plasma membrane] → Interleukin receptor complexes with activated SHC1:SHIP1,2 [plasma membrane]
SHIP dephosphorylates PIP3 and may limit the magnitude or duration of signaling events that are dependent upon PIP3-mediated membrane recruitment of plextrin homology (PH) domain signalling proteins such as PI3K and Akt (Aman et al. 1998). The PTB domain of SHC1 binds to phosphorylated tyrosine residues on SHIP. Mutations that inactivate the PTB domain prevent this binding and substitution of F for Y917 and Y1020 on SHIP prevents creation of the phosphotyrosine motifs that are recognized by the SHC1 PTB domain, blocking the interaction (Lamkin et al. 1997). A functional SHIP SH2 domain is also reported as a requirement for association of SHIP with Shc (Liu et al. 1997). GRB2 stabilizes the SHC1/SHIP complex (Harmer & DeFranco 1999), presumably by simultaneously binding via its SH3 domains to SHIP and via its SH2 domain to phosphotyrosines on SHC1, forming a ternary complex of SHC1:GRB2:SHIP described as inducible by IL-3, IL-5 or GM-CSF by many authors (Jucker et al. 1997, Lafrancone et al. 1995, Odai et al. 1997). SHIP2 also associates with SHC1 but does not appear to require Grb2 for stability (Wisniewskiet al. 1999).
Where:
  SHIP1,2 = any of INPP5D, INPPL1
  Interleukin receptor complexes with activated SHC1:SHIP1,2 = complex of 4 SHIP1,2, Interleukin receptor complexes with activated SHC1
Evidence (PubMed): 7898932, 10194451, 9108392, 9852043, 10570274, 9058724, 9083021, 9099679, 10207047
Follows, from another pathway: SHC1 bound to IL2 receptor is phosphorylated (in Interleukin-2 signaling); SHC1 bound to the common beta chain becomes tyrosine phosphorylated (in Interleukin-3, Interleukin-5 and GM-CSF signaling)
Leads to: step 5

(5) The SHC1:SHIP1 complex is stabilized by GRB2
4 GRB2-1 [cytosol] + Interleukin receptor complexes with activated SHC1:SHIP1 [plasma membrane] → Interleukin receptor complexes with activated SHC1:SHIP:GRB2 [plasma membrane]
Grb2 stabilizes the Shc/SHIP complex (Harmer & DeFranco 1999), presumably by simultaneously binding via its SH3 domains to SHIP and via its SH2 domain to phosphotyrosines on Shc. This forms a ternary complex of SHC1:GRB2:SHIP described as an outcome of IL-3, IL-5 or GM-CSF stimulation (Lafrancone et al. 1995, Odai et al. 1997). SHIP2 also associates with SHC1 but does not appear to require Grb2 for stability (Wisniewskiet al. 1999).
Where:
  Interleukin receptor complexes with activated SHC1:SHIP1 = complex of 4 PTPN6, Interleukin receptor complexes with activated SHC1
  Interleukin receptor complexes with activated SHC1:SHIP:GRB2 = complex of 4 GRB2-1, Interleukin receptor complexes with activated SHC1:SHIP1
Evidence (PubMed): 7898932, 10194451, 9108392, 10207047

(6) Phosphorylated SHC recruits GRB2:SOS1
4 GRB2-1:SOS1 [cytosol] + Interleukin receptor complexes with activated SHC1 [plasma membrane] → Interleukin receptor complexes with activated SHC1:GRB2:SOS1 [plasma membrane]
Shc is tyrosine phosphorylated by an unidentified kinase, creating a docking site for the SH2 domain of Grb2 (Zhu et al. 1994). Grb2 is an adaptor protein believed to be constitutively associated with the guanine nucleotide exchange protein Sos1 (often abbreviated to Sos). Recruitment of the Grb2:Sos1 complex leads to activation of the Ras pathway (Ravichandran & Burakoff 1994) and consequently activation of the MAPK pathway.
Where:
  GRB2-1:SOS1 = complex of GRB2-1, SOS1
  Interleukin receptor complexes with activated SHC1:GRB2:SOS1 = complex of 4 GRB2-1:SOS1, Interleukin receptor complexes with activated SHC1
Evidence (PubMed): 8294403, 1465135, 8119884
Follows, from another pathway: SHC1 bound to IL2 receptor is phosphorylated (in Interleukin-2 signaling); SHC1 bound to the common beta chain becomes tyrosine phosphorylated (in Interleukin-3, Interleukin-5 and GM-CSF signaling); GRB2-1 binds SOS1 (in GRB2 events in EGFR signaling)
Leads on, in another pathway, to: RAS GEFs promote RAS nucleotide exchange (in RAF/MAP kinase cascade)

Genes (27): CSF2, CSF2RA, CSF2RB, GAB2, GRB2, IL2, IL2RA, IL2RB, IL2RG, IL3, IL3RA, IL5, IL5RA, INPP5D, INPPL1, JAK1, JAK2, JAK3, PIK3CA, PIK3CB, PIK3CD, PIK3R1, PIK3R2, PIK3R3, PTPN6, SHC1, SOS1